sphingolipid 10-desaturase
EC 1.14.19.19
Class: Oxidoreductases > Acting on paired donors, with incorporation or reduction of molecular oxygen > With oxidation of a pair of donors resulting in the reduction of O2 to two molecules of water
Systematic name: a (4E,8E)-sphinga-4,8-dienine ceramide,ferrocytochrome b5:oxygen oxidoreductase (10,11 trans-dehydrogenating)
Also called: desA (gene name)

Reaction:
* a (4E,8E)-sphinga-4,8-dienine ceramide + 2 ferrocytochrome b5 + O2 + 2 H+ = a (4E,8E,10E)-sphinga-4,8,10-trienine ceramide + 2 ferricytochrome b5 + 2 H2O

Reactions in KEGG:
* (4E,8E)-Sphinga-4,8-dienine ceramide + 2 Ferrocytochrome b5 + Oxygen + 2 H+ <=> (4E,8E,10E)-Sphinga-4,8,10-trienine ceramide + 2 Ferricytochrome b5 + 2 H2O (R11006)

Substrates:
* (4E,8E)-sphinga-4,8-dienine ceramide; ferrocytochrome b5; O2; H+

Products:
* (4E,8E,10E)-sphinga-4,8,10-trienine ceramide; ferricytochrome b5; H2O

Comment:
* The enzyme, characterized from the marine diatom Thalassiosira pseudonana, produces an all-trans product. Similar triunsaturated sphingoid bases are found in some marine invertebrates. The enzyme determines the position of the double bond by its distance from the alcohol end of the sphingoid base, and contains a cytochrome b5 domain that acts as the direct electron donor to the active site of the desaturase.

Orthologs:
* sphingolipid 10-desaturase (DESA, K21733)

History:
* EC 1.14.19.19 created 2015

References:
* Michaelson LV et al. Identification of a cytochrome b5-fusion desaturase responsible for the synthesis of triunsaturated sphingolipid long chain bases in the marine diatom Thalassiosira pseudonana. Phytochemistry 90:50-5 (2013) PMID:23510654
